One subsystem of OptFlux repository model iMA871, a genome-scale metabolic model of an organism that the file does not name: 1 reaction and 2 genes.

- NADPH_C21H30N7O17P3 + 2-maleyl acetate <=> 3-oxoadipate_C6H8O5 + NADP(+)_C21H28N7O17P3 in the cytoplasm. maleylacetate reductase (EC 1.3.1.32), encoded by g44532 or g48257.

Genes: g44532, g48257

Subsystem: Hydroxyquinol pathway